N6-(L-1,3-dicarboxypropyl)-L-lysine:NAD+ oxidoreductase
KEGG reaction R02313
Also called: N6-(L-1,3-dicarboxypropyl)-L-lysine:NAD+ oxidoreductase (L-glutamate-forming)

Equation
N6-(L-1,3-Dicarboxypropyl)-L-lysine + NAD+ + H2O <=> L-Glutamate + L-2-Aminoadipate 6-semialdehyde + NADH + H+

Compounds
  H2O (C00001, H2O)
  NAD+ (C00003, C21H28N7O14P2)
  NADH (C00004, C21H29N7O14P2)
  L-Glutamate (C00025, C5H9NO4)
  H+ (C00080, H)
  N6-(L-1,3-Dicarboxypropyl)-L-lysine (C00449, C11H20N2O6)
  L-2-Aminoadipate 6-semialdehyde (C04076, C6H11NO3)

Substrate-product pairs
  NAD+ / NADH (RC00001)
  L-Glutamate / N6-(L-1,3-Dicarboxypropyl)-L-lysine (RC00215)
  N6-(L-1,3-Dicarboxypropyl)-L-lysine / L-2-Aminoadipate 6-semialdehyde (RC00225)

Pathways
  Lysine degradation (map00310)
  Metabolic pathways (map01100)
  Biosynthesis of secondary metabolites (map01110)

Modules
  Lysine degradation, lysine => saccharopine => acetoacetyl-CoA (M00032)

Enzymes
  saccharopine dehydrogenase (NAD+, L-glutamate-forming) (EC 1.5.1.9)

Orthologs
  alpha-aminoadipic semialdehyde synthase (AASS, K14157): human AASS; Arabidopsis AT4G33150

Cross-references
  RHEA: 24523
